Text mining of the figure suggests these Homo sapiens genes: PIK3R4, PIK3R3, PIK3R5, PIK3CB, MTOR, PIK3CD, PIK3CG, MLST8, MAPKAP1, AKT1, PIK3CA, RICTOR, PIK3R6, RPTOR, AKT2, AKT3

Caption: General diagram of rapalogs, ATP-competitive mTOR inhibitors and dual AKT/mTOR pathway inhibitors that are clinical use. Primary source was Zhang et al. [].
Paper: Homeostasis and the Importance for a Balance Between AKT/mTOR Activity and Intracellular Signaling. DA Altomare, et al. Curr Med Chem. 2012 Aug;19(22):3748-3762. PMC3414727, Fig. (4)
Pathway figure: General diagram of rapalogs, ATP-competitive mTOR inhibitors and dual AKT/mTOR pathway inhibitors that are clinical use
